Organism: Bacillus cytotoxicus (strain DSM 22905 / CIP 110041 / 391-98 / NVH 391-98)

Member: Pyridoxal 5'-phosphate synthase subunit PdxS, gene pdxS (Bcer98_0010), UniProt A7GJS8, EC 4.3.3.6
  aldehydo-D-ribose 5-phosphate + D-glyceraldehyde 3-phosphate + L-glutamine = pyridoxal 5'-phosphate + L-glutamate + phosphate + 3 H2O + H(+) [RHEA:31507]
  Function: Catalyzes the formation of pyridoxal 5'-phosphate from ribose 5-phosphate (RBP), glyceraldehyde 3-phosphate (G3P) and ammonia. The ammonia is provided by the PdxT subunit. Can also use ribulose 5-phosphate and dihydroxyacetone phosphate as substrates, resulting from enzyme-catalyzed isomerization of RBP and G3P, respectively.
  Evidence for the pathway: by sequence model
Member: Pyridoxal 5'-phosphate synthase subunit PdxT, gene pdxT (Bcer98_0011), UniProt A7GJS9, EC 4.3.3.6, 3.5.1.2
  aldehydo-D-ribose 5-phosphate + D-glyceraldehyde 3-phosphate + L-glutamine = pyridoxal 5'-phosphate + L-glutamate + phosphate + 3 H2O + H(+) [RHEA:31507]
  L-glutamine + H2O = L-glutamate + NH4(+) [RHEA:15889]
  Function: Catalyzes the hydrolysis of glutamine to glutamate and ammonia as part of the biosynthesis of pyridoxal 5'-phosphate. The resulting ammonia molecule is channeled to the active site of PdxS.
  Evidence for the pathway: by sequence model

Pathway: pyridoxal 5'-phosphate biosynthesis (cofactor biosynthesis) in Bacillus cytotoxicus (strain DSM 22905 / CIP 110041 / 391-98 / NVH 391-98).
